Organism: Mus musculus
Source: miRTarBase
Content: experimentally tested microRNA to target interactions; genes are those of the organism named

Weak evidence from HITS-CLIP, PMID 21258322 (6):
Dph3, Ifngr2, Kif15, Mrpl45, Tmem245, Ubxn2a

Weak evidence from HITS-CLIP, PMID 23142080 (1):
Metap2

Weak evidence from HITS-CLIP, PMID 25083871 (1):
- Gla (galactosidase, alpha)

microRNA: mmu-miR-193a-3p
